EC 3.4.11.25: beta-peptidyl aminopeptidase (BRENDA)
Reaction: cleaves N-terminal beta-homoamino acids from peptides composed of 2 to 6 amino acids
Class: Hydrolases > Acting on peptide bonds (peptidases) > Aminopeptidases
Synonyms: 3-2W4 BapA, BapF, PA1486, Y2 BapA
KEGG pathways: Histidine metabolism; beta-Alanine metabolism

Protein:
- A0MTQ2; Sphingosinicella microcystinivorans, Sphingosinicella microcystinivorans Y2 [Heck 2006, Heck 2007, Geueke 2006]
- bapA (Q52VH2); Sphingosinicella xenopeptidilytica, Sphingosinicella xenopeptidilytica 3-2W4 [Heck 2006, Heck 2007, Geueke 2006, Geueke 2005, Kolesinska 2018]
- PA1486 (Q9I3M6); Pseudomonas aeruginosa [Arima 2014]

Substrates and products:
- all peptides carrying a beta-homoamino acid at the N-terminus are hydrolyzed. Tripeptides with an N-terminal alpha-amino acid are not degraded; Sphingosinicella xenopeptidilytica, Sphingosinicella microcystinivorans, Sphingosinicella xenopeptidilytica 3-2W4, Sphingosinicella microcystinivorans Y2 [Heck 2006]
- in the reverse direction the enzyme catalyzes the oligomerization of beta-amino acids and the synthesis of mixed peptides with N-terminal beta-amino acid residues. As substrates the beta-homoamino acid derivatives beta-Ala-p-nitroanilide, beta-homoAla-p-nitroanilide, (R)-beta-homoAla-p-nitroanilide, beta-homoPhe-p-nitroanilide, (R)-beta-homoPhe-p-nitroanilide, and beta-homoLeu-p-nitroanilide are utilized; Sphingosinicella microcystinivorans, Sphingosinicella microcystinivorans Y2 [Heck 2007]
- in the reverse reaction the enzyme catalyzes the oligomerization of beta-amino acids and the synthesis of mixed peptides with N-terminal beta-amino acid residues. As substrates the beta-homoamino acid derivatives beta-Ala-p-nitroanilide, beta-homoAla-p-nitroanilide, (R)-beta-homoAla-p-nitroanilide, beta-homoPhe-p-nitroanilide, (R)-beta-homoPhe-p-nitroanilide, and beta-homoLeu-p-nitroanilide are utilized; Sphingosinicella xenopeptidilytica, Sphingosinicella xenopeptidilytica 3-2W4 [Heck 2007]
- the alpha-tripeptide Val-Ala-Leu and bestatin are not accepted as substrates. No degradation of DL-pyroglutamic acid-p-nitroanilide; Sphingosinicella microcystinivorans, Sphingosinicella microcystinivorans Y2 [Geueke 2006]
- the alpha-tripeptide Val-Ala-Leu and bestatin are not accepted as substrates. No degradation of DL-pyroglutamyl-p-nitroanilide; Sphingosinicella xenopeptidilytica, Sphingosinicella xenopeptidilytica 3-2W4 [Geueke 2006]
- (beta-homoAla-beta-homoLys-beta-homoPhe)2 + H2O -> beta-homoAla + beta-homoLys + beta-homoPhe (completely degraded to the corresponding beta-homoamino acids within 312 h); Sphingosinicella xenopeptidilytica, Sphingosinicella microcystinivorans, Sphingosinicella xenopeptidilytica 3-2W4, Sphingosinicella microcystinivorans Y2 [Heck 2006]
- 2 beta-homoGly 4-nitroanilide -> beta-homoGly-beta-homoGly 4-nitroanilide + 4-nitroaniline (product: product of mutant S237C, synthesized efficiently without degradation); Pseudomonas aeruginosa [Arima 2014]
- beta-Ala-Ile-beta-homoTyr + H2O -> beta-Ala + Ile-beta-homoTyr (0.3% of the activity with beta-homoVal-beta-homoAla-beta-homoLeu); Sphingosinicella xenopeptidilytica, Sphingosinicella xenopeptidilytica 3-2W4 [Geueke 2006]
- beta-Ala-Ile-beta-homoTyr + H2O -> beta-Ala + Ile-beta-homoTyr (1.5% of the activity with beta-homoAla-beta-homoLeu); Sphingosinicella microcystinivorans, Sphingosinicella microcystinivorans Y2 [Geueke 2006]
- beta-Ala-Ile-beta-homoTyr + H2O -> beta-Ala + Ile-beta-homoTyr (hydrolysis at 0.3% compared to hydrolysis of beta-homoVal-Ile-Tyr); Sphingosinicella xenopeptidilytica, Sphingosinicella xenopeptidilytica 3-2W4 [Heck 2006]
- beta-Ala-Ile-beta-homoTyr + H2O -> beta-Ala + Ile-beta-homoTyr (hydrolysis at 1.5% compared to hydrolysis of beta-homoAla-beta-homoLeu); Sphingosinicella microcystinivorans, Sphingosinicella microcystinivorans Y2 [Heck 2006]
- beta-Ala-L-His + H2O -> beta-Ala + L-His (i.e. carnosine, 0.8% of the activity with beta-homoVal-beta-homoAla-beta-homoLeu); Sphingosinicella xenopeptidilytica, Sphingosinicella xenopeptidilytica 3-2W4 [Geueke 2006]
- beta-Ala-L-His + H2O -> beta-Ala + L-His (i.e. carnosine, 2% of the activity with beta-homoAla-beta-homoLeu); Sphingosinicella microcystinivorans, Sphingosinicella microcystinivorans Y2 [Geueke 2006]
- beta-Ala-L-His + H2O -> beta-Ala + L-His (i.e. carnosine. Hydrolysis at 0.7% compared to hydrolysis of beta-homoVal-Ile-Tyr); Sphingosinicella xenopeptidilytica, Sphingosinicella xenopeptidilytica 3-2W4 [Heck 2006]
- beta-Ala-L-His + H2O -> beta-Ala + L-His (i.e. carnosine. Hydrolysis at 2% compared to hydrolysis of beta-homoAla-beta-homoLeu); Sphingosinicella microcystinivorans, Sphingosinicella microcystinivorans Y2 [Heck 2006]
- beta-Ala-p-nitroanilide + H2O -> beta-Ala + p-nitroaniline; Sphingosinicella xenopeptidilytica, Sphingosinicella microcystinivorans, Sphingosinicella xenopeptidilytica 3-2W4, Sphingosinicella microcystinivorans Y2 [Heck 2006, Geueke 2006]
- beta-homoAla-beta-homoLeu + H2O -> beta-homoAla + beta-homoLeu; Sphingosinicella xenopeptidilytica, Sphingosinicella xenopeptidilytica 3-2W4 [Geueke 2005]
- beta-homoAla-beta-homoLeu + H2O -> beta-homoAla + beta-homoLeu (35% of the activity with beta-homoVal-beta-homoAla-beta-homoLeu); Sphingosinicella xenopeptidilytica, Sphingosinicella xenopeptidilytica 3-2W4 [Geueke 2006]
- beta-homoAla-beta-homoLeu + H2O -> beta-homoAla + beta-homoLeu (hydrolysis at 31% compared to hydrolysis of beta-homoVal-Ile-Tyr); Sphingosinicella xenopeptidilytica [Heck 2006]
- beta-homoAla-beta-homoLeu + H2O -> beta-homoAla + beta-homoLeu (preferred substrate); Sphingosinicella microcystinivorans, Sphingosinicella microcystinivorans Y2 [Heck 2006, Geueke 2006]
- beta-homoAla-p-nitroanilide + H2O -> beta-homoAla + p-nitroaniline; Sphingosinicella xenopeptidilytica, Sphingosinicella microcystinivorans [Heck 2006]
- beta-homoArg-Ile-beta-homoTyr + H2O -> beta-homoArg + Ile-beta-homoTyr (0.2% of the activity with beta-homoVal-beta-homoAla-beta-homoLeu); Sphingosinicella xenopeptidilytica [Geueke 2006]
- beta-homoArg-Ile-beta-homoTyr + H2O -> beta-homoArg + Ile-beta-homoTyr (3.4% of the activity with beta-homoAla-beta-homoLeu); Sphingosinicella microcystinivorans [Geueke 2006]
- beta-homoArg-Ile-beta-homoTyr + H2O -> beta-homoArg + Ile-beta-homoTyr (hydrolysis at 0.2% compared to hydrolysis of beta-homoVal-Ile-Tyr); Sphingosinicella xenopeptidilytica [Heck 2006]
- beta-homoArg-Ile-beta-homoTyr + H2O -> beta-homoArg + Ile-beta-homoTyr (hydrolysis at 0.35% compared to hydrolysis of beta-homoAla-beta-homoLeu); Sphingosinicella microcystinivorans [Heck 2006]
- beta-homoGln-Ile-beta-homoTyr + H2O -> beta-homoGln + Ile-beta-homoTyr (0.2% of the activity with beta-homoVal-beta-homoAla-beta-homoLeu); Sphingosinicella xenopeptidilytica [Geueke 2006]
- beta-homoGln-Ile-beta-homoTyr + H2O -> beta-homoGln + Ile-beta-homoTyr (0.3% of the activity with beta-homoAla-beta-homoLeu); Sphingosinicella microcystinivorans [Geueke 2006]
- beta-homoGln-Ile-beta-homoTyr + H2O -> beta-homoGln + Ile-beta-homoTyr (hydrolysis at 0.2% compared to hydrolysis of beta-homoVal-Ile-Tyr); Sphingosinicella xenopeptidilytica [Heck 2006]
- beta-homoGln-Ile-beta-homoTyr + H2O -> beta-homoGln + Ile-beta-homoTyr (hydrolysis at 0.25% compared to hydrolysis of beta-homoAla-beta-homoLeu); Sphingosinicella microcystinivorans [Heck 2006]
- beta-homoGly 4-nitroanilide + H2O -> beta-homoGly + 4-nitroaniline (product: wild-type enzyme shows beta-homoGly-beta-homoGly-4-nitroanilide synthetic activity, but the product vanishes in a few min and converts to free beta-homoGly); Pseudomonas aeruginosa [Arima 2014]
- beta-homoHis-Ile-beta-homoTyr + H2O -> beta-homoHis + Ile-beta-homoTyr (0.3% of the activity with beta-homoVal-beta-homoAla-beta-homoLeu); Sphingosinicella xenopeptidilytica [Geueke 2006]
- beta-homoHis-Ile-beta-homoTyr + H2O -> beta-homoHis + Ile-beta-homoTyr (0.4% of the activity with beta-homoAla-beta-homoLeu); Sphingosinicella microcystinivorans [Geueke 2006]
- beta-homoHis-Ile-beta-homoTyr + H2O -> beta-homoHis + Ile-beta-homoTyr (hydrolysis at 0.2% compared to hydrolysis of beta-homoVal-Ile-Tyr); Sphingosinicella xenopeptidilytica [Heck 2006]
- beta-homoHis-Ile-beta-homoTyr + H2O -> beta-homoHis + Ile-beta-homoTyr (hydrolysis at 0.35% compared to hydrolysis of beta-homoAla-beta-homoLeu); Sphingosinicella microcystinivorans [Heck 2006]
- beta-homoLeu-Ile-beta-homoTyr + H2O -> beta-homoLeu + Ile-beta-homoTyr (12% of the activity with beta-homoAla-beta-homoLeu); Sphingosinicella microcystinivorans [Geueke 2006]
- beta-homoLeu-Ile-beta-homoTyr + H2O -> beta-homoLeu + Ile-beta-homoTyr (61% of the activity with beta-homoVal-beta-homoAla-beta-homoLeu); Sphingosinicella xenopeptidilytica [Geueke 2006]
- beta-homoLeu-Ile-beta-homoTyr + H2O -> beta-homoLeu + Ile-beta-homoTyr (hydrolysis at 12% compared to hydrolysis of beta-homoAla-beta-homoLeu); Sphingosinicella microcystinivorans [Heck 2006]
- beta-homoLeu-Ile-beta-homoTyr + H2O -> beta-homoLeu + Ile-beta-homoTyr (hydrolysis at 54% compared to hydrolysis of beta-homoVal-Ile-Tyr); Sphingosinicella xenopeptidilytica [Heck 2006]
- beta-homoLys-Ile-beta-homoTyr + H2O -> beta-homoLys + Ile-beta-homoTyr (0.5% of the activity with beta-homoAla-beta-homoLeu); Sphingosinicella microcystinivorans [Geueke 2006]
- beta-homoLys-Ile-beta-homoTyr + H2O -> beta-homoLys + Ile-beta-homoTyr (0.5% of the activity with beta-homoVal-beta-homoAla-beta-homoLeu); Sphingosinicella xenopeptidilytica [Geueke 2006]
- beta-homoLys-Ile-beta-homoTyr + H2O -> beta-homoLys + Ile-beta-homoTyr (hydrolysis at 0.48% compared to hydrolysis of beta-homoAla-beta-homoLeu); Sphingosinicella microcystinivorans [Heck 2006]
- beta-homoLys-Ile-beta-homoTyr + H2O -> beta-homoLys + Ile-beta-homoTyr (hydrolysis at 0.5% compared to hydrolysis of beta-homoVal-Ile-Tyr); Sphingosinicella xenopeptidilytica [Heck 2006]
- beta-homoPhe-Ile-beta-homoTyr + H2O -> beta-homoPhe + Ile-beta-homoTyr (15% of the activity with beta-homoAla-beta-homoLeu); Sphingosinicella microcystinivorans [Geueke 2006]
- beta-homoPhe-Ile-beta-homoTyr + H2O -> beta-homoPhe + Ile-beta-homoTyr (22% of the activity with beta-homoVal-beta-homoAla-beta-homoLeu); Sphingosinicella xenopeptidilytica [Geueke 2006]
- beta-homoPhe-Ile-beta-homoTyr + H2O -> beta-homoPhe + Ile-beta-homoTyr (hydrolysis at 15% compared to hydrolysis of beta-homoAla-beta-homoLeu); Sphingosinicella microcystinivorans [Heck 2006]
- beta-homoPhe-Ile-beta-homoTyr + H2O -> beta-homoPhe + Ile-beta-homoTyr (hydrolysis at 19% compared to hydrolysis of beta-homoVal-Ile-Tyr); Sphingosinicella xenopeptidilytica [Heck 2006]
- beta-homoPhe-p-nitroanilide + H2O -> beta-homoPhe + p-nitroaniline; Sphingosinicella xenopeptidilytica, Sphingosinicella microcystinivorans [Heck 2006]
- beta-homoSer-Ile-beta-homoTyr + H2O -> beta-homoSer + Ile-beta-homoTyr (13% of the activity with beta-homoAla-beta-homoLeu); Sphingosinicella microcystinivorans [Geueke 2006]
- beta-homoSer-Ile-beta-homoTyr + H2O -> beta-homoSer + Ile-beta-homoTyr (3% of the activity with beta-homoVal-beta-homoAla-beta-homoLeu); Sphingosinicella xenopeptidilytica [Geueke 2006]
- beta-homoSer-Ile-beta-homoTyr + H2O -> beta-homoSer + Ile-beta-homoTyr (hydrolysis at 12% compared to hydrolysis of beta-homoAla-beta-homoLeu); Sphingosinicella microcystinivorans [Heck 2006]
- beta-homoSer-Ile-beta-homoTyr + H2O -> beta-homoSer + Ile-beta-homoTyr (hydrolysis at 2.7% compared to hydrolysis of beta-homoVal-Ile-Tyr); Sphingosinicella xenopeptidilytica [Heck 2006]
- beta-homoThr-Ile-beta-homoTyr + H2O -> beta-homoThr + Ile-beta-homoTyr (1.6% of the activity with beta-homoAla-beta-homoLeu); Sphingosinicella microcystinivorans [Geueke 2006]
- beta-homoThr-Ile-beta-homoTyr + H2O -> beta-homoThr + Ile-beta-homoTyr (2% of the activity with beta-homoVal-beta-homoAla-beta-homoLeu); Sphingosinicella xenopeptidilytica [Geueke 2006]
- beta-homoThr-Ile-beta-homoTyr + H2O -> beta-homoThr + Ile-beta-homoTyr (hydrolysis at 1.6% compared to hydrolysis of beta-homoAla-beta-homoLeu); Sphingosinicella microcystinivorans [Heck 2006]
- beta-homoThr-Ile-beta-homoTyr + H2O -> beta-homoThr + Ile-beta-homoTyr (hydrolysis at 1.9% compared to hydrolysis of beta-homoVal-Ile-Tyr); Sphingosinicella xenopeptidilytica [Heck 2006]
- beta-homoTrp-Ile-beta-homoTyr + H2O -> beta-homoTrp + Ile-beta-homoTyr (1.3% of the activity with beta-homoAla-beta-homoLeu); Sphingosinicella microcystinivorans [Geueke 2006]
- beta-homoTrp-Ile-beta-homoTyr + H2O -> beta-homoTrp + Ile-beta-homoTyr (1.5% of the activity with beta-homoVal-beta-homoAla-beta-homoLeu); Sphingosinicella xenopeptidilytica [Geueke 2006]
- beta-homoTrp-Ile-beta-homoTyr + H2O -> beta-homoTrp + Ile-beta-homoTyr (hydrolysis at 1.2% compared to hydrolysis of beta-homoAla-beta-homoLeu); Sphingosinicella microcystinivorans [Heck 2006]
- beta-homoTrp-Ile-beta-homoTyr + H2O -> beta-homoTrp + Ile-beta-homoTyr (hydrolysis at 1.3% compared to hydrolysis of beta-homoVal-Ile-Tyr); Sphingosinicella xenopeptidilytica [Heck 2006]
- beta-homoTyr-Ile-beta-homoTyr + H2O -> beta-homoTyr + Ile-beta-homoTyr (15% of the activity with beta-homoVal-beta-homoAla-beta-homoLeu); Sphingosinicella xenopeptidilytica [Geueke 2006]
- beta-homoTyr-Ile-beta-homoTyr + H2O -> beta-homoTyr + Ile-beta-homoTyr (7% of the activity with beta-homoAla-beta-homoLeu); Sphingosinicella microcystinivorans [Geueke 2006]
- beta-homoTyr-Ile-beta-homoTyr + H2O -> beta-homoTyr + Ile-beta-homoTyr (hydrolysis at 13% compared to hydrolysis of beta-homoVal-Ile-Tyr); Sphingosinicella xenopeptidilytica [Heck 2006]
- beta-homoTyr-Ile-beta-homoTyr + H2O -> beta-homoTyr + Ile-beta-homoTyr (hydrolysis at 7% compared to hydrolysis of beta-homoAla-beta-homoLeu); Sphingosinicella microcystinivorans [Heck 2006]
- beta-homoVal-beta-homoAla-beta-homoLeu + H2O -> beta-homoVal + beta-homoAla-beta-homoLeu; Sphingosinicella xenopeptidilytica, Sphingosinicella xenopeptidilytica 3-2W4 [Geueke 2005]
- beta-homoVal-beta-homoAla-beta-homoLeu + H2O -> beta-homoVal + beta-homoAla-beta-homoLeu (27% of the activity with beta-homoAla-beta-homoLeu); Sphingosinicella microcystinivorans [Geueke 2006]
- beta-homoVal-beta-homoAla-beta-homoLeu + H2O -> beta-homoVal + beta-homoAla-beta-homoLeu (hydrolysis at 27% compared to hydrolysis of beta-homoAla-beta-homoLeu); Sphingosinicella microcystinivorans [Heck 2006]
- beta-homoVal-beta-homoAla-beta-homoLeu + H2O -> beta-homoVal + beta-homoAla-beta-homoLeu (hydrolysis at 89% compared to hydrolysis of beta-homoVal-Ile-Tyr); Sphingosinicella xenopeptidilytica [Heck 2006]
- beta-homoVal-beta-homoAla-beta-homoLeu + H2O -> beta-homoVal + beta-homoAla-beta-homoLeu (preferred substrate); Sphingosinicella xenopeptidilytica [Geueke 2006]
- beta-homoVal-beta-homoArg-beta-homoArg + H2O -> beta-homoVal + beta-homoArg-beta-homoArg (hydrolysis at 0.2% compared to hydrolysis of beta-homoAla-beta-homoLeu); Sphingosinicella microcystinivorans [Heck 2006]
- beta-homoVal-beta-homoArg-beta-homoArg + H2O -> beta-homoVal + beta-homoArg-beta-homoArg (hydrolysis at 1.4% compared to hydrolysis of beta-homoVal-Ile-Tyr); Sphingosinicella xenopeptidilytica [Heck 2006]
- beta-homoVal-beta-homoIle-beta-homoTyr + H2O -> beta-homoVal + beta-homoIle + beta-homoTyr (completely hydrolyzed. Hydrolysis at 15% compared to hydrolysis of beta-homoVal-Ile-Tyr); Sphingosinicella xenopeptidilytica [Heck 2006]
- beta-homoVal-beta-homoIle-beta-homoTyr + H2O -> beta-homoVal + beta-homoIle + beta-homoTyr (completely hydrolyzed. Hydrolysis at 5% compared to hydrolysis of beta-homoAla-beta-homoLeu); Sphingosinicella microcystinivorans [Heck 2006]
- beta-homoVal-beta-homoIle-Tyr + H2O -> beta-homoVal + beta-homoIle + Tyr (completely hydrolyzed. Hydrolysis at 20% compared to hydrolysis of beta-(3-homoVal)-Ile-Tyr); Sphingosinicella xenopeptidilytica [Heck 2006]
- beta-homoVal-beta-homoIle-Tyr + H2O -> beta-homoVal + beta-homoIle + Tyr (completely hydrolyzed. Hydrolysis at 5% compared to hydrolysis of beta-homoAla-beta-homoLeu); Sphingosinicella microcystinivorans [Heck 2006]
- beta-homoVal-Ile-beta-homoTyr + H2O -> beta-homoVal + Ile-beta-homoTyr (15% of the activity with beta-homoAla-beta-homoLeu); Sphingosinicella microcystinivorans [Geueke 2006]
- beta-homoVal-Ile-beta-homoTyr + H2O -> beta-homoVal + Ile-beta-homoTyr (32% of the activity with beta-homoVal-beta-homoAla-beta-homoLeu); Sphingosinicella xenopeptidilytica [Geueke 2006]
- beta-homoVal-Ile-beta-homoTyr + H2O -> beta-homoVal + Ile-beta-homoTyr (only the N-terminal beta-homoVal is released. Hydrolysis at 15% compared to hydrolysis of beta-homoAla-beta-homoLeu); Sphingosinicella microcystinivorans [Heck 2006]
- beta-homoVal-Ile-beta-homoTyr + H2O -> beta-homoVal + Ile-beta-homoTyr (only the N-terminal beta-homoVal is released. Hydrolysis at 28% compared to hydrolysis of beta-homoVal-Ile-Tyr); Sphingosinicella xenopeptidilytica [Heck 2006]
- beta-homoVal-Ile-Tyr + H2O -> beta-homoVal + Ile-Tyr (only the N-terminal beta-homoVal is released. Hydrolysis at 32% compared to hydrolysis of beta-homoAla-beta-homoLeu); Sphingosinicella microcystinivorans [Heck 2006]
- D-beta-homoVal-Ile-beta-homoTyr + H2O -> D-beta-homoVal + Ile-beta-homoTyr (hydrolysis at 0.5% compared to hydrolysis of beta-homoAla-beta-homoLeu); Sphingosinicella microcystinivorans [Heck 2006]
- D-beta-homoVal-Ile-beta-homoTyr + H2O -> D-beta-homoVal + Ile-beta-homoTyr (hydrolysis at 0.8% compared to hydrolysis of beta-homoVal-Ile-Tyr); Sphingosinicella xenopeptidilytica [Heck 2006]
- D-beta-homoVal-Ile-beta-homoTyr + H2O -> D-beta-homoVal + Ile-beta-homoTyr (the rate of cleavage is slower by factor 28 as compared to the L-enantiomer. 0.5% of the activity with beta-homoAla-beta-homoLeu); Sphingosinicella microcystinivorans [Geueke 2006]
- D-beta-homoVal-Ile-beta-homoTyr + H2O -> D-beta-homoVal + Ile-beta-homoTyr (the rate of cleavage is slower by factor 35 as compared to the L-enantiomer. 0.9% of the activity with beta-homoVal-beta-homoAla-beta-homoLeu); Sphingosinicella xenopeptidilytica [Geueke 2006]
- insulin + rac-3-aminobutanamide <=> ? (enatioselectivity for beta-alanine is more than 300:1); Sphingosinicella xenopeptidilytica [Kolesinska 2018]
- Val-Ile-Tyr + H2O -> beta-homoVal + Ile-Tyr (only the N-terminal beta-homoVal is released. Preferred substrate); Sphingosinicella xenopeptidilytica [Heck 2006]

Metals and ions:
- no activating effects are observed when the enzyme assay is performed in the presence of 1 mM of CaCl2, MgCl2, ZnCl2, CoCl2, FeCl2, MnCl2 or CuCl2; Sphingosinicella xenopeptidilytica [Geueke 2005]

Activators (+):
- no activating effects are observed when the enzyme assay is performed in the presence of 1 mM of EDTA, beta-mercaptoethanol, 1,4-dithio-DL-threitol, or phenylmethylsulfonyl fluoride; Sphingosinicella xenopeptidilytica [Geueke 2005]

Inhibitors (-):
- no inhibition: EDTA (0.1 mM, 1 mM and 10 mM), leupeptin (0.01 mM, 0.1 mM and 1 mM), phenylmethanesulfonyl fluoride (1 mM and 10 mM), bestatin (0.01 mM and 0.1 mM), and 1,10-phenanthroline (1 mM and 10 mM); Sphingosinicella microcystinivorans, Sphingosinicella xenopeptidilytica [Geueke 2006]
- no inhibitory effects are observed when the enzyme assay is performed in the presence of 1 mM of EDTA, CaCl2, MgCl2, ZnCl2, CoCl2, FeCl2, MnCl2, CuCl2, beta-mercaptoethanol, 1,4-dithio-DL-threitol, or phenylmethylsulfonyl fluoride; Sphingosinicella xenopeptidilytica [Geueke 2005]
- Pefabloc SC (0.4 mM and 4 mM, complete inhibition of hydrolysis of beta-homoVal-beta-homoAla-beta-homoLeu); Sphingosinicella microcystinivorans, Sphingosinicella xenopeptidilytica [Geueke 2006]

KM:
- 0.0073 mM for beta-homoGly 4-nitroanilide (wild-type, pH 9.0, 25°C); Pseudomonas aeruginosa [Arima 2014]
- 0.56 mM for beta-homoGly 4-nitroanilide (wild-type, pH 6.0, 25°C); Pseudomonas aeruginosa [Arima 2014]
- 0.7 mM for beta-homoAla-p-nitroanilide (pH 8.0, 25°C); Sphingosinicella xenopeptidilytica [Heck 2006]
- 0.72 mM for beta-homoGly 4-nitroanilide (mutant S237C, pH 9.0, 25°C); Pseudomonas aeruginosa [Arima 2014]
- 0.76 mM for beta-homoAla-p-nitroanilide (pH 8.0, 25°C); Sphingosinicella microcystinivorans [Heck 2006]
- 1.23 mM for beta-homoPhe-p-nitroanilide (pH 8.0, 25°C); Sphingosinicella xenopeptidilytica [Heck 2006]
- 1.45 mM for beta-homoPhe-p-nitroanilide (pH 8.0, 25°C); Sphingosinicella microcystinivorans [Heck 2006]
- 20 mM for beta-homoAla-beta-homoLeu (pH 8.0, 25°C); Sphingosinicella xenopeptidilytica [Geueke 2006]
- 39 mM for beta-homoVal-beta-homoAla-beta-homoLeu (pH 8.0, 25°C); Sphingosinicella microcystinivorans [Geueke 2006]
- 4.4 mM for beta-Ala-p-nitroanilide (pH 8.0, 25°C); Sphingosinicella microcystinivorans [Heck 2006, Geueke 2006]
- 41 mM for beta-homoAla-beta-homoLeu (pH 8.0, 25°C); Sphingosinicella microcystinivorans [Geueke 2006]
- 8.1 mM for beta-Ala-p-nitroanilide (pH 8.0, 25°C); Sphingosinicella xenopeptidilytica [Heck 2006]
- 8.2 mM for beta-Ala-p-nitroanilide (pH 8.0, 25°C); Sphingosinicella xenopeptidilytica [Geueke 2006]
- 9 mM for beta-homoVal-beta-homoAla-beta-homoLeu (pH 8.0, 25°C); Sphingosinicella xenopeptidilytica [Geueke 2006]

kcat:
- 0.13 s-1 for beta-Ala-p-nitroanilide (pH 8.0, 25°C); Sphingosinicella microcystinivorans [Heck 2006, Geueke 2006]
- 0.22 s-1 for beta-homoPhe-p-nitroanilide (pH 8.0, 25°C); Sphingosinicella microcystinivorans [Heck 2006]
- 0.75 s-1 for beta-Ala-p-nitroanilide (pH 8.0, 25°C); Sphingosinicella xenopeptidilytica [Heck 2006, Geueke 2006]
- 1090 s-1 for beta-homoGly 4-nitroanilide (wild-type, pH 9.0, 25°C); Pseudomonas aeruginosa [Arima 2014]
- 12 s-1 for beta-homoAla-beta-homoLeu (pH 8.0, 25°C); Sphingosinicella xenopeptidilytica [Geueke 2006]
- 13.2 s-1 for beta-homoAla-p-nitroanilide (pH 8.0, 25°C); Sphingosinicella xenopeptidilytica [Heck 2006]
- 1410 s-1 for beta-homoGly 4-nitroanilide (wild-type, pH 6.0, 25°C); Pseudomonas aeruginosa [Arima 2014]
- 2.89 s-1 for beta-homoAla-p-nitroanilide (pH 8.0, 25°C); Sphingosinicella microcystinivorans [Heck 2006]
- 30.2 s-1 for beta-homoPhe-p-nitroanilide (pH 8.0, 25°C); Sphingosinicella xenopeptidilytica [Heck 2006]
- 4.3 s-1 for beta-homoVal-beta-homoAla-beta-homoLeu (pH 8.0, 25°C); Sphingosinicella microcystinivorans [Geueke 2006]
- 4540 s-1 for beta-homoGly 4-nitroanilide (mutant S237C, pH 9.0, 25°C); Pseudomonas aeruginosa [Arima 2014]
- 6 s-1 for beta-homoVal-beta-homoAla-beta-homoLeu (pH 8.0, 25°C); Sphingosinicella xenopeptidilytica [Geueke 2006]
- 60 s-1 for beta-homoAla-beta-homoLeu (pH 8.0, 25°C); Sphingosinicella microcystinivorans [Geueke 2006]

kcat/KM:
- 0.0085 mM-1 s-1 for beta-Ala-p-nitroanilide (pH 8.0, 25°C); Sphingosinicella xenopeptidilytica [Geueke 2006]
- 0.017 mM-1 s-1 for beta-Ala-p-nitroanilide (pH 8.0, 25°C); Sphingosinicella microcystinivorans [Geueke 2006]
- 0.029 mM-1 s-1 for beta-Ala-L-His (pH 8.0, 25°C); Sphingosinicella microcystinivorans [Geueke 2006]
- 0.029 mM-1 s-1 for beta-Ala-p-nitroanilide (pH 8.0, 25°C); Sphingosinicella microcystinivorans [Heck 2006]
- 0.092 mM-1 s-1 for beta-Ala-L-His (pH 8.0, 25°C); Sphingosinicella xenopeptidilytica [Geueke 2006]
- 0.092 mM-1 s-1 for beta-Ala-p-nitroanilide (pH 8.0, 25°C); Sphingosinicella xenopeptidilytica [Heck 2006]
- 0.11 mM-1 s-1 for beta-homoVal-beta-homoAla-beta-homoLeu (pH 8.0, 25°C); Sphingosinicella microcystinivorans [Geueke 2006]
- 0.154 mM-1 s-1 for beta-homoPhe-p-nitroanilide (pH 8.0, 25°C); Sphingosinicella microcystinivorans [Heck 2006]
- 0.59 mM-1 s-1 for beta-homoAla-beta-homoLeu (pH 8.0, 25°C); Sphingosinicella xenopeptidilytica [Geueke 2006]
- 0.67 mM-1 s-1 for beta-homoVal-beta-homoAla-beta-homoLeu (pH 8.0, 25°C); Sphingosinicella xenopeptidilytica [Geueke 2006]
- 1.5 mM-1 s-1 for beta-homoAla-beta-homoLeu (pH 8.0, 25°C); Sphingosinicella microcystinivorans [Geueke 2006]
- 18.7 mM-1 s-1 for beta-homoAla-p-nitroanilide (pH 8.0, 25°C); Sphingosinicella xenopeptidilytica [Heck 2006]
- 24.6 mM-1 s-1 for beta-homoPhe-p-nitroanilide (pH 8.0, 25°C); Sphingosinicella xenopeptidilytica [Heck 2006]
- 3.8 mM-1 s-1 for beta-homoAla-p-nitroanilide (pH 8.0, 25°C); Sphingosinicella microcystinivorans [Heck 2006]

Specific activity:
- 0.2 µmol/min/mg (pH 8.0, 25°C, substrate: beta-Ala-p-nitroanilide); Sphingosinicella microcystinivorans [Geueke 2006]
- 0.62 µmol/min/mg (pH 8.0, 25°C, substrate: beta-Ala-p-nitroanilide); Sphingosinicella xenopeptidilytica [Geueke 2006]
- 2.4 µmol/min/mg (pH 7.0, 30°C); Sphingosinicella xenopeptidilytica [Geueke 2005]

Function:
- metabolism (Sphingosinicella xenopeptidilytica strain 3-2W4 is able to utilize the beta-peptides beta-homoVal-beta-homoAla-beta-homoLeu and beta-homoAla-beta-homoLeu as sole carbon and energy sources); Sphingosinicella xenopeptidilytica [Geueke 2005]

Post-translational modification:
- proteolytic modification (cleavage of the Y2 BapA preprotein between the conserved residues N275 and S276); Sphingosinicella microcystinivorans [Geueke 2006]
- proteolytic modification (the gene encodes a beta-peptidyl aminopeptidase (BapA) of 402 amino acids that is synthesized as preprotein with a signal sequence of 29 amino acids. The enzyme is cleaved into two subunits (residues 30 to 278 and 279 to 402)); Sphingosinicella xenopeptidilytica [Geueke 2005]

Variants:
- S237C (mutant synthesizes beta-homoGly-beta-homoGly-4-nitroanilide from beta-homoGly-4-nitroanilide efficiently without degradation, indicating that because of the mutation, the enzyme came to recognize only the amine group as an acyl acceptor instead of water. When using cysteamine as an acyl acceptor, beta-homoGly-cysteamine is synthesized by the mutant only in the reaction using S237C. Mutant S237C is unable to synthesize beta-homoGly-cystamine when using cystamine as an acyl acceptor, although it is synthesized by wild-type); Pseudomonas aeruginosa [Arima 2014]

Subunits:
- x * 12000 + x * 27000, SDS-PAGE; Sphingosinicella xenopeptidilytica [Geueke 2005]
- dimer (x * 25000, and x * 14000, SDS-PAGE); Pseudomonas aeruginosa [Arima 2014]
- octamer (alpha4beta4, 4 * 13144 + 4 * 25333, calculated from sequence); Sphingosinicella microcystinivorans [Geueke 2006]
- octamer (alpha4beta4, 4 * 13168 + 4 * 25465, MALDI-TOF MS); Sphingosinicella microcystinivorans [Geueke 2006]

Molecular weight:
- 12000 Da (x * 12000 + x * 27000, SDS-PAGE); Sphingosinicella xenopeptidilytica [Geueke 2005]
- 130000 Da (gel filtration); Sphingosinicella xenopeptidilytica, Sphingosinicella microcystinivorans [Geueke 2006]
- 13144 Da (alpha4beta4, 4 * 13144 + 4 * 25333, calculated from sequence); Sphingosinicella microcystinivorans [Geueke 2006]
- 13168 Da (alpha4beta4, 4 * 13168 + 4 * 25465, MALDI-TOF MS); Sphingosinicella microcystinivorans [Geueke 2006]
- 14000 Da (x * 25000, and x * 14000, SDS-PAGE); Pseudomonas aeruginosa [Arima 2014]
- 150200 Da (electrospray ionisation mass spectrometry); Sphingosinicella xenopeptidilytica [Geueke 2006]
- 155800 Da (electrospray ionisation mass spectrometry); Sphingosinicella microcystinivorans [Geueke 2006]
- 25000 Da (x * 25000, and x * 14000, SDS-PAGE); Pseudomonas aeruginosa [Arima 2014]
- 25333 Da (alpha4beta4, 4 * 13144 + 4 * 25333, calculated from sequence); Sphingosinicella microcystinivorans [Geueke 2006]
- 25465 Da (alpha4beta4, 4 * 13168 + 4 * 25465, MALDI-TOF MS); Sphingosinicella microcystinivorans [Geueke 2006]
- 27000 Da (x * 12000 + x * 27000, SDS-PAGE); Sphingosinicella xenopeptidilytica [Geueke 2005]
- 42000 Da (gel filtration); Pseudomonas aeruginosa [Arima 2014]

pH optimum:
- 10; Sphingosinicella microcystinivorans [Geueke 2006]
- 6-6.5 (wild-type); Pseudomonas aeruginosa [Arima 2014]
- 7 (assay at); Sphingosinicella xenopeptidilytica [Geueke 2005]
- 8 (assay at); Sphingosinicella xenopeptidilytica, Sphingosinicella microcystinivorans [Heck 2006, Geueke 2006]
- 8-9; Sphingosinicella xenopeptidilytica [Geueke 2006]
- 8-9.5 (mutant S237C); Pseudomonas aeruginosa [Arima 2014]

Temperature optimum:
- 25 °C (assay at); Sphingosinicella xenopeptidilytica, Sphingosinicella microcystinivorans [Heck 2006, Geueke 2006]
- 30 °C (assay at); Sphingosinicella xenopeptidilytica [Geueke 2005]

pH stability:
- 6-10; Pseudomonas aeruginosa [Arima 2014]

Thermal stability:
- 50 °C (wild-type, stable up to); Pseudomonas aeruginosa [Arima 2014]
- 60 °C (24 h, stable); Sphingosinicella xenopeptidilytica [Geueke 2006]
- 60 °C (half-life: 1 h); Sphingosinicella microcystinivorans [Geueke 2006]
- 60 °C (mutant S237C, stable up to); Pseudomonas aeruginosa [Arima 2014]
- 70 °C (5 min, complete inactivation); Sphingosinicella microcystinivorans [Geueke 2006]
- 70 °C (half-life: 26 min); Sphingosinicella xenopeptidilytica [Geueke 2006]

Purification:
- recombinant; Sphingosinicella xenopeptidilytica, Sphingosinicella microcystinivorans [Geueke 2006]

Application:
- synthesis (BapA catalyzes reversible protein acylation at the N-terminus. The selective modification can also be applied for protein labeling and tagging and should be generally useful, also to protect peptides and proteins from attack by common aminopeptidase); Sphingosinicella xenopeptidilytica [Kolesinska 2018]
- synthesis (attachment of a beta-amino acid to the N-terminus of a natural alpha-peptide. N-terminal beta-amino acid residues may be considered as protective groups against proteolytic enzymes in vitro and in vivo); Sphingosinicella xenopeptidilytica, Sphingosinicella microcystinivorans [Heck 2007]

Names used:
- 3-2W4 BapA; Sphingosinicella xenopeptidilytica [Heck 2006, Heck 2007, Geueke 2006]
- BapA; Sphingosinicella xenopeptidilytica [Kolesinska 2018]
- BapF; Pseudomonas aeruginosa [Arima 2014]
- PA1486; Pseudomonas aeruginosa [Arima 2014]
- Y2 BapA; Sphingosinicella microcystinivorans [Heck 2006, Heck 2007, Geueke 2006]

References:
[Heck 2006] Heck, T.; Limbach, M.; Geueke, B.; Zacharias, M.; Gardiner, J.; Kohler, H.P.; Seebach, D. Enzymatic degradation of beta- and mixed alpha,beta-oligopeptides (2006), Chem. Biodivers., 3, 1325-1348.
[Heck 2007] Heck, T.; Kohler, H.P.; Limbach, M.; Fl๖gel, O.; Seebach, D.; Geueke, B. Enzyme-catalyzed formation of beta-peptides: beta-peptidyl aminopeptidases BapA and DmpA acting as beta-peptide-synthesizing enzymes (2007), Chem. Biodivers., 4, 2016-2030.
[Geueke 2006] Geueke, B.; Heck, T.; Limbach, M.; Nesatyy, V.; Seebach, D.; Kohler, H.P. Bacterial beta-peptidyl aminopeptidases with unique substrate specificities for beta-oligopeptides and mixed beta,alpha-oligopeptides (2006), FEBS J., 273, 5261-5272.
[Geueke 2005] Geueke, B.; Namoto, K.; Seebach, D.; Kohler, H.P. A novel beta-peptidyl aminopeptidase (BapA) from strain 3-2W4 cleaves peptide bonds of synthetic beta-tri- and beta-dipeptides (2005), J. Bacteriol., 187, 5910-5917.
[Arima 2014] Arima, J.; Tanaka, A.; Morimoto, M.; Mori, N. Mutation of active site serine residue with cysteine displays change in acyl-acceptor preference of beta-peptidyl aminopeptidase from Pseudomonas aeruginosa PAO1 (2014), Appl. Microbiol. Biotechnol., 98, 1631-1640.
[Kolesinska 2018] Kolesinska, B.; Wasko, J.; Kaminski, Z.; Geueke, B.; Kohler, H.; Seebach, D. Labeling and protecting N-terminal protein positions by beta-peptidyl aminopeptidase-catalyzed attachment of beta-amino-acid residues - insulin as a first example (2018), Helv. Chim. Acta, 101, e1700259 .